kukoamine B
Rattus norvegicus, Comparative Toxicogenomics Database, MeSH C557784

Effects on cell and tissue processes:
- kukoamine B inhibits the reaction [[[Dietary Fats co-treated with Fructose] affects fatty acid metabolic process] which results in increased abundance of Fatty Acids, Nonesterified], in Serum (PMID 32547146)
- kukoamine B inhibits the reaction [[Dietary Fats co-treated with Fructose] results in increased lipid droplet formation], in Liver, Hepatocytes (PMID 32547146)
- kukoamine B inhibits the reaction [[[Dietary Fats co-treated with Fructose] results in increased negative regulation of catalase activity] which results in decreased activity of CAT protein], in Liver (PMID 32547146)
- kukoamine B inhibits the reaction [[Dietary Fats co-treated with Fructose] results in increased negative regulation of glutathione peroxidase activity], in Liver (PMID 32547146)
- kukoamine B inhibits the reaction [[Dietary Fats co-treated with Fructose] results in increased negative regulation of superoxide dismutase activity], in Liver (PMID 32547146)
- kukoamine B inhibits the reaction [[[Dietary Fats co-treated with Fructose] results in increased positive regulation of cytokine production involved in inflammatory response] which results in increased expression of and results in increased secretion of IL1B protein], in Serum (PMID 32547146)
- kukoamine B inhibits the reaction [[[Dietary Fats co-treated with Fructose] results in increased positive regulation of cytokine production involved in inflammatory response] which results in increased expression of and results in increased secretion of IL6 protein], in Serum (PMID 32547146)
- kukoamine B inhibits the reaction [[[Dietary Fats co-treated with Fructose] results in increased positive regulation of cytokine production involved in inflammatory response] which results in increased expression of and results in increased secretion of TNF protein], in Serum (PMID 32547146)
- kukoamine B inhibits the reaction [[[Dietary Fats co-treated with Fructose] affects regulation of cholesterol metabolic process] which results in decreased abundance of Cholesterol, HDL], in Serum (PMID 32547146)
- kukoamine B inhibits the reaction [[[Dietary Fats co-treated with Fructose] affects regulation of cholesterol metabolic process] which results in increased abundance of Cholesterol], in Serum (PMID 32547146)
- kukoamine B inhibits the reaction [[[Dietary Fats co-treated with Fructose] affects regulation of cholesterol metabolic process] which results in increased abundance of Cholesterol], in Liver (PMID 32547146)
- kukoamine B inhibits the reaction [[[Dietary Fats co-treated with Fructose] affects regulation of cholesterol metabolic process] which results in increased abundance of Cholesterol, LDL], in Serum (PMID 32547146)
- kukoamine B inhibits the reaction [[[Dietary Fats co-treated with Fructose] affects regulation of glucose metabolic process] which results in increased abundance of Blood Glucose], in Blood (PMID 32547146)
- kukoamine B inhibits the reaction [[[Dietary Fats co-treated with Fructose] affects regulation of glucose metabolic process] which results in increased expression of INS1 protein], in Blood (PMID 32547146)
- kukoamine B inhibits the reaction [[[Dietary Fats co-treated with Fructose] affects regulation of triglyceride metabolic process] which results in increased abundance of Triglycerides], in Serum (PMID 32547146)
- kukoamine B inhibits the reaction [[[Dietary Fats co-treated with Fructose] affects regulation of triglyceride metabolic process] which results in increased abundance of Triglycerides], in Liver (PMID 32547146)
